Curated chemical-gene interactions, Comparative Toxicogenomics Database
Organism: Homo sapiens

The compound analog binds to protein:
- ALB (PMID 25499135)

Interactions in context:
- Aspirin promotes the reaction [the compound analog binds to ALB protein] (PMID 25499135)
- Acetylcysteine inhibits the reaction [the compound results in increased cleavage of and results in increased activity of CASP3 protein] (PMID 21453688)
- the compound results in increased cleavage of and results in increased activity of CASP3 protein (PMID 21453688)

Compound: menadione epoxide (MeSH C079335)
